# ILK (integrin linked kinase)

Organism: Gallus gallus
Source: PhosphoSitePlus kinase-substrate dataset
Notation: residue and position, then seven residues on each side, with modifiable residues in lower case

Substrates (1):
- PPP1R12A (protein phosphatase 1 regulatory subunit 12A): T709 DLQEAEKtIGRSRSt (in vitro, human kinase); T695 ARQSRRstQGVTLTD (in vitro, human kinase); T495 RLAYVAPtIPRRLAS (in vitro, human kinase)
